Class: enzyme

Ligands:
- Approved drug: ingenol mebutate (activator, activation; pKi 9.4; human; PMID 15126366)
- 10-Me-Aplog-1 (activator, activation; pKi 9.3; human; PMID 22625994)
- bryostatin 1 (activator, activation; pKi 9.4; human; PMID 19438240)
- 7-hydroxystaurosporine (inhibitor, inhibition; pIC50 6.2; human; PMID 8022414)
- CC-90005 (inhibitor, inhibition; pIC50 5.3; human; PMID 34355886)
- Gö 6983 (inhibitor, inhibition; pIC50 8.0; human; PMID 8772178)
- balanol (inhibitor, inhibition; pIC50 7.8; human; PMID 8978850)
- compound 23 [PMID: 35816678] (inhibitor, inhibition; pIC50 7.2; human; PMID 35816678)
- enzastaurin (inhibitor, inhibition; pIC50 6.0; human; PMID 12749884)
- rottlerin (inhibitor, inhibition; pIC50 5.5; human; PMID 8123051)
- ruboxistaurin (inhibitor, inhibition; pIC50 6.6; human; PMID 8709095)
- sotrastaurin (inhibitor, inhibition; pIC50 8.9; human; PMID 19827831)

Target: protein kinase C delta
Family: Delta subfamily
Genes: human PRKCD; mouse Prkcd; rat Prkcd